Caption: Signaling pathway model (alternate mode of action) of Cry toxin showing attachment of Cry toxin to cadherin receptor accelerates the events of intracellular apoptotic pathways
Paper: Recent advancement on chemical arsenal of Bt toxin and its application in pest management system in agricultural field. Pritam Chattopadhyay, et al. 3 Biotech. 2018 Apr;8(4):201. PMC5874219, F5
Pathway figure: Signaling pathway model (alternate mode of action) of Cry toxin showing attachment of Cry toxin to cadherin receptor accelerates the events of intracellular apoptotic pathways
